Text mining of the figure suggests these Homo sapiens genes: LBP, MAX, BED, VIT

Caption: (Left) The Biologically Inspired Salience Module (BSM). This module takes a decoder feature map F as input. A learnable multi-scale filter bank, composed of parallel dilated convolutions (d = 1, 2, 3, 4), extracts edge and texture information at various receptive fields. The concatenated results are passed through a 1 × 1 convolution and a Sigmoid function to produce a salience map S. This map is then used to gate the original feature map via a residual amplification pathway (Fref = F + α ⋅ (F ⊙ S)), selectively enhancing signals critical to polyp boundaries. (Right) Advanced training guidance strategies (training-only). These modules are disabled at inference. a Multi-level foundation model distillation (FMDM): A frozen SAM teacher model generates pseudo-masks (YSAM) and boundaries (BSAM) from the input image. This provides output-level guidance for the student network (PrysmNet) through a distillation loss. Feature-level distillation is also applied by aligning intermediate features between the teacher and student. b Multi-modal guidance (MGM): auxiliary modalities, such as texture maps from LBP and edge maps from HED, are generated from the input image. These are processed by lightweight encoders and fused with the main ViT features (FViT) using a cross-attention mechanism. A gating parameter λ anneals to zero during training to ensure train-test consistency
Paper: PrysmNet a polyp refining system using salience and multimodal guidance for reproducible cross domain segmentation. Junbo Xiao, et al. NPJ Digit Med. 2026;9(NA). PMC12902062, F5
Pathway figure: Detailed view of the BSM and advanced training guidance strategies
